Curated chemical-gene interactions, Comparative Toxicogenomics Database
Organism: Mus musculus

The compound results in decreased activity of protein:
- Cyp1a2 (PMID 22048645)

Effects on cell and tissue processes:
- the compound affects hemoglobin metabolic process, in Blood Cells (PMID 35569513)
- the compound analog affects hemoglobin metabolic process, in Blood Cells (PMID 35569513)
- the compound affects hemopoiesis, in Erythrocytes (PMID 35569513)
- the compound analog affects hemopoiesis, in Erythrocytes (PMID 35569513)
- the compound affects lymphocyte homeostasis, in Lymphocytes (PMID 35569513)

Compound: Fenbendazole (MeSH D005273)
